Scott2024 - Genome-scale metabolic model of Clostridium luticellarii (BioModels MODEL2411260001): Butirosin and neomycin biosynthesis
Organism: Clostridium luticellarii
1 reaction and 1 gene.
The model assigns no subsystems; reactions are grouped by the KEGG pathway of their KEGG reaction, so a group may be only a fragment of its pathway.

1. Hexokinase (D-glucose:ATP), EC 2.7.1.1, 2.7.1.2
   ATP + D-Glucose → ADP + D-Glucose 6-phosphate + H+  (cytosol)
   Genes: CLJU_RS10220